MNXR183960: reaction in the MetaNetX namespace

Reaction: Non-D-Ala-Teichoic-Acid + 1-Phosphatidyl-2-O-D-Ala-Glycerol = Teichoic-Acids + L-1-PHOSPHATIDYL-GLYCEROL
Not balanced or not checked.
Compounds:
- Non-D-Ala-Teichoic-Acid (MNXM1100970; seedM:cpd36059)
- 1-Phosphatidyl-2-O-D-Ala-Glycerol (MNXM744209; seedM:cpd36304), C11H18NO11P*2, charge 0, SMILES [*]C(=O)OC[C@H](COP(=O)([O-])OC[C@H](CO)OC(=O)[C@@H](C)[NH3+])OC([*])=O
- Teichoic-Acids (MNXM1101100; seedM:cpd36858)
- L-1-PHOSPHATIDYL-GLYCEROL (MNXM730280; seedM:cpd27340), C8H12O10P*2, charge -1, SMILES [*]C(=O)OC[C@H](COP(=O)([O-])OC[C@@H](O)CO)OC([*])=O
EC numbers: 2.3.1.M32

The same reaction in each source database:
- ModelSEED rxn41291: Non-D-Ala-Teichoic-Acid + 1-Phosphatidyl-2-O-D-Ala-Glycerol = L-1-PHOSPHATIDYL-GLYCEROL + Teichoic-Acids
